thioredoxin pathway

Organism: Saccharomyces cerevisiae S288C
Source: YeastPathways SGD 22.5

Identifier: THIOREDOX-PWY
Pathway class: Reductant Biosynthesis
Linked pathways: a reduced thioredoxin -> sulfate assimilation pathway -> de novo biosynthesis of pyrimidine deoxyribonucleotides -> de novo biosynthesis of purine nucleotides
Evidence: experimental
References: PMID 11169096, 2668278, 5442277, 13785690, 4392601, 10037727, 11898418

Summary:
The thioredoxin and glutathione/glutaredoxin systems help maintain the reduced environment of the cell and play a significant role in defending the cell against oxidative stress. They also have been proposed to play a role in the biosynthesis of purines and pyrimidines as required for DNA synthesis, protein folding and regulation, and sulfur metabolism [PMID 11169096, 2668278]. 

Thioredoxins and glutaredoxins are small heat-stable proteins with redox-active cysteines that facilitate the reduction of other proteins by catalyzing cysteine thiol-disulfide exchange reactions [PMID 2668278]. Thioredoxins contain two conserved cysteines that exist in either a reduced form as in thioredoxin-(SH)2 or in an oxidized form as in thioredoxin-S2 when they form an intramolecular disulfide bridge [PMID 2668278]. Thioredoxins donate electrons from their active center dithiol to protein disulfide bonds (Protein-S2) that are then reduced to dithiols (Protein-(SH)2). The resulting oxidized thioredoxin disulfide is reduced directly by thioredoxin reductase with electrons donated by NADPH [PMID 2668278]. Hence the thioredoxin reduction system consists of thioredoxin, thioredoxin reductase, and NADPH. Oxidized glutaredoxins, on the other hand, are reduced by the tripeptide glutathione (gamma-Glu-Cys-Gly, known as GSH) using electrons donated by NADPH [PMID 2668278]. Hence the glutathione/glutaredoxin system consists of glutaredoxin, glutathione, glutathione reductase and NADPH. 

S. cerevisiae contains a cytoplasmic thioredoxin system comprised of the thioredoxins Trx1p and Trx2p and the thioredoxin reductase Trr1p, and a complete mitochondrial thioredoxin system comprised of the thioredoxin Trx3p and the thioredoxin reductase Trr2p [PMID 15701801]. Evidence suggests that the cytoplasmic thioredoxin system may have overlapping function with the glutathione/glutaredoxin system [PMID 8930901, 10844700]. The mitochondrial thioredoxin system, on the other hand, does not appear to be able to substitute for either the cytoplasmic thioredoxin or glutathione/glutaredoxin systems [PMID 10844700]. Instead, the mitochondrial thioredoxn proteins, thioredoxin (Trx3p) and thioredoxin reductase (Trr2p) have been implicated in the defense against oxidative stress generated during respiratory metabolism [PMID 10037727].

The two cytoplasmic thioredoxins (Trx1p and Trx2p) are believed to supply reducing equivalents to the enzymes ribonucleotide reductase (Rnr1p, Rnr2p, Rnr3p, Rnr4p) and 3'-phosphoadenosine 5'-phosphosulfate (PAPS) reductase (Met16p) [PMID 4392601, 5442277]. Deletion of either TRX1 or TRX2 has no effect on cell growth or morphology [PMID 2026619], but, deletion of both genes affects the cell cycle, and makes the cells auxotrophic for methionine/cysteine [PMID 2026619, 7929110]. Deletion of the single gene TRX2 does result in extreme sensitivity to H2O2 and is thereby believed to be involved in the response against H2O2 [PMID 8313910]. The expression of TRX2 and TRR1 are regulated by the transcription factors Yap1p and Skn7p in response to H2O2 [PMID 8313910, 9118942].

Reaction steps:
1. an oxidized thioredoxin + NADPH + H+ => a reduced thioredoxin + NADP+ (EC 1.8.1.9; THIOREDOXIN-REDUCT-NADPH-RXN)
   enzyme: thioredoxin-disulfide reductase, encoded by TRR2 (YHR106W), TRR1 (YDR353W)
   follows step 2
2. a reduced thioredoxin + an oxidized electron carrier => an oxidized thioredoxin + a reduced two electron carrier (THIOREDOXIN-RXN)
   no enzyme is linked to this step in the database

Genes (5): TRR2, TRR1, TRX2, TRX3, TRX1
